A lipid-related gene of Saccharomyces cerevisiae S288c (LIPID MAPS Proteome Database).

EC Number: 3.2.1.26
KEGG pathways: Galactose metabolism; Metabolic pathways; Starch and sucrose metabolism
GO function: beta-fructofuranosidase activity (IDA); inulinase activity (IDA); sucrose alpha-glucosidase activity (IEA)
GO process: fructan catabolic process (IMP); inulin catabolic process (IDA); raffinose catabolic process (IMP); sucrose catabolic process (IDA)
GO component: cytoplasm (IDA); extracellular region (IDA)
Domains: Concanavalin A-like lectin/glucanase domain; Glycoside hydrolase, family 32; Glycoside hydrolase, family 32, active site; Glycosyl hydrolase family 32, C-terminal; Glycosyl hydrolase family 32, N-terminal; Glycosyl hydrolase, five-bladed beta-propellor domain

Together, these records describe SUC2, beta-fructofuranosidase SUC2 (Saccharomyces cerevisiae S288c).